Neurotransmitter Modulation by GLP-1R
From metabolism to mind: The expanding role of the GLP-1 receptor in neurotherapeutics. Akash Roy, et al. Neurotherapeutics. 2025 Sep;22(5). PMC12491786, F2

Mechanisms of Neurotransmitter Modulation by GLP-1R. (A) Pre and post synaptic modulation of glutamate/GABA release in PVN and VTA via GLP-1R activation (B) Postsynaptic AMPA receptor trafficking via PI3K/Akt pathway, promotes LTP, and supports dopamine signaling. (C) Synaptic restoration pathways (cAMP/PKA, BDNF) in neurodegeneration

Candidate Homo sapiens genes, from OCR of the figure and alias matching: CRH
